Complex: EXO1-MLH1-PCNA complex
Species: Homo sapiens
Database: CORUM
Description: EXO1 plays a role in events at the replication sites as well as a functional role in the DNA mismatch repair and/or recombination processes.
Functions: nucleus; DNA repair; DNA catabolic process; DNA damage response
Cell line: in vitro
Purification: confocal microscopy
Reference: PMID 14676842

Subunits (3):
- EXO1 (exonuclease 1): Exonuclease 1
- MLH1 (mutL homolog 1): DNA mismatch repair protein Mlh1
- PCNA (proliferating cell nuclear antigen): Proliferating cell nuclear antigen
